# GalR/GalS regulon

Organism: Enterobacter sp. 638
Source: RegPrecise 3
Regulator type: Transcription factor
Regulation mode: repressor (activator)
Size: 17 genes in 7 operons
Method: comparative genomics reconstruction; positions are relative to the first gene's start codon

Regulated operons:
Operon galS
  Site: GGATGTAACCGTTTTCATCT at -127 (score 5.5)
  galS (Ent638_2751): galactose operon repressor galS
Operon galP
  Sites: AAATGAAAGCGATTACACCA at -284 (score 5); TAGTGTAACCGATTACACCA at -102 (score 6.3)
  galP (Ent638_3347): galactose transporter
Operon mglB-mglA-mglC
  Site: TGATGTAACCGTTTTCAATC at -288 (score 5.8)
  mglB (Ent638_2750): beta-methylgalactoside ABC transporter, periplasmic binding protein
  mglA (Ent638_2749): beta-methylgalactoside ABC transporter, ATP-binding protein
  mglC (Ent638_2748): beta-methylgalactoside ABC transporter, inner membrane component
Operon ytfQ-ytfR-ytfT-yjfF
  Sites: GAATGAAAGCGATTACAAAC at -148 (score 4.9); TGATGTAACGCATTCCGTTA at -94 (score 4.3); ATGTGGAAGCGCTTACTACT at 0 (score 4.1)
  ytfQ (Ent638_0412): periplasmic binding protein/LacI transcriptional regulator
  ytfR (Ent638_0413): putative sugar transport protein (ABC superfamily, atp_bind)
  ytfT (Ent638_0414): putative sugar transport protein (ABC superfamily, membrane)
  yjfF (Ent638_0415): inner membrane ABC transporter permease protein
Operon galR
  Site: GTGTGTAAACGCTTACCCCC at -35 (score 5.3)
  galR (Ent638_3278): galactose operon repressor galR
Operon ECA1400-ECA1399-ECA1398
  Sites: TTTTGTAATCGATTACTTTT at -68 (score 5.1); TTTTGTAATCGATTACTTTT at -37 (score 5.1)
  ECA1400 (Ent638_1060): putative nucleoside H+ symporter
  ECA1399 (Ent638_1061): putative xylose isomerase-like TIM barrel
  ECA1398 (Ent638_1062): putative NADH-dependent dehydrogenase
Operon galE-galT-galK-galM
  Site: CGGTGTAACCGATTCCACTA at -96 (score 6.2)
  galE (Ent638_1250): UDP-galactose-4-epimerase
  galT (Ent638_1249): galactose-1-phosphate uridylyltransferase
  galK (Ent638_1248): galactokinase
  galM (Ent638_1247): galactose-1-epimerase (mutarotase)

Biological process: Galactose utilization
Effector: Galactose
Regulator family: LacI
Regulator locus tag: Ent638_2751, Ent638_3278
Regulog: GalR/GalS - Enterobacteriales
